CHRM3: innate immunity interactions
Curated in InnateDB. Organism: Homo sapiens.

GPRASP1 interacts with CHRM3 (physical association). pull down, PMID 15452121